MUP3 (SGD:S000001028)
GO-CAM causal activity model. Organism: Saccharomyces cerevisiae S288C.

Annotated activities:
- MUP3 has L-methionine transmembrane transporter activity [mutant phenotype: PMID 8893857]
- MUP3 acts in methionine import across plasma membrane [genetic interaction: PMID 8893857]
Other statements:
- MUP3 (located in fungal-type vacuole) [high throughput direct assay: PMID 26928762]